Pathway figure: MAIT cell agonists and antagonists produced via the riboflavin pathway in mycobacteria
Paper: Disruption of riboflavin biosynthesis in mycobacteria establishes riboflavin pathway intermediates as key precursors of MAIT cell agonists. Melissa D. Chengalroyen, et al. PLoS Pathog. 2025 Jul;21(7). PMC12240317, F9

Caption: Solid black arrows denote enzyme-catalyzed reactions. Dashed grey arrows denote non-enzymatic reactions. MAIT cell agonists (green) or antagonists (red) are shown in bold italics. RL, ribityllumazine. The production of photolumazines has only been observed in Msm and not in Mtb
